Dextran Sulfate (part 16 of 16)
Mus musculus, Comparative Toxicogenomics Database, MeSH D016264

- [Azoxymethane co-treated with Dextran Sulfate] results in increased positive regulation of cell population proliferation, in Colon (PMID 39547268)
- Mesalamine inhibits the reaction [[Azoxymethane co-treated with Dextran Sulfate] results in increased positive regulation of cell population proliferation], in Colon (PMID 39547268)
- neohesperidin inhibits the reaction [[Azoxymethane co-treated with Dextran Sulfate] results in increased positive regulation of cell population proliferation], in Colon (PMID 39547268)
- Dextran Sulfate results in increased positive regulation of cellular extravasation, in Colon, Intestinal Mucosa (PMID 26074695)
- Dextran Sulfate results in increased positive regulation of cellular extravasation, in Colon, Leukocytes (PMID 26190278, 29496522)
- dihydrotanshinone I inhibits the reaction [Dextran Sulfate results in increased positive regulation of cellular extravasation], in Colon, Leukocytes (PMID 29496522)
- geraniol inhibits the reaction [Dextran Sulfate results in increased positive regulation of cellular extravasation], in Colon, Leukocytes (PMID 26190278)
- Resveratrol inhibits the reaction [Dextran Sulfate results in increased positive regulation of cellular extravasation], in Colon, Intestinal Mucosa (PMID 26074695)
- [Azoxymethane co-treated with Dextran Sulfate] results in increased positive regulation of cellular response to oxidative stress, in Colon (PMID 32537472)
- Quercetin inhibits the reaction [[Azoxymethane co-treated with Dextran Sulfate] results in increased positive regulation of cellular response to oxidative stress], in Colon (PMID 32537472)
- 5,7-dimethoxycoumarin inhibits the reaction [Dextran Sulfate results in increased positive regulation of cytokine production involved in inflammatory response], in Intestines (PMID 35889507)
- Dextran Sulfate results in increased positive regulation of cytokine production involved in inflammatory response, in Intestines (PMID 35889507)
- Dextran Sulfate results in increased positive regulation of ferroptosis, in Liver (PMID 36135333)
- gingerenone A inhibits the reaction [Dextran Sulfate results in increased positive regulation of ferroptosis], in Liver (PMID 36135333)
- Dextran Sulfate results in increased positive regulation of icosanoid secretion, in Colon, Intestinal Mucosa (PMID 30102254)
- [Azoxymethane co-treated with Dextran Sulfate] results in increased positive regulation of inflammatory response, in Colon (PMID 32537472)
- Dextran Sulfate results in increased positive regulation of inflammatory response, in Intestine, Large (PMID 11766996)
- Dextran Sulfate results in increased positive regulation of inflammatory response, in Colon (PMID 39855309)
- formononetin inhibits the reaction [Dextran Sulfate results in increased positive regulation of inflammatory response], in Colon (PMID 39855309)
- N-(oxo-5,6-dihydrophenanthridin-2-yl)-N,N-dimethylacetamide hydrochloride inhibits the reaction [Dextran Sulfate results in increased positive regulation of inflammatory response], in Intestine, Large (PMID 11766996)
- Quercetin inhibits the reaction [[Azoxymethane co-treated with Dextran Sulfate] results in increased positive regulation of inflammatory response], in Colon (PMID 32537472)
- ADAM17 protein affects the reaction [Dextran Sulfate affects positive regulation of interleukin-17 production], in Colon (PMID 24548422)
- Dextran Sulfate affects positive regulation of interleukin-17 production, in Colon (PMID 24548422)
- Resveratrol inhibits the reaction [Dextran Sulfate affects positive regulation of interleukin-17 production], in Colon (PMID 24548422)
- ADAM17 protein affects the reaction [Dextran Sulfate affects positive regulation of interleukin-1 beta production], in Colon (PMID 24548422)
- Dextran Sulfate affects positive regulation of interleukin-1 beta production, in Colon (PMID 24548422)
- ADAM17 protein affects the reaction [Dextran Sulfate affects positive regulation of interleukin-6 production], in Colon (PMID 24548422)
- Dextran Sulfate affects positive regulation of interleukin-6 production, in Colon (PMID 24548422)
- Dextran Sulfate results in increased positive regulation of lymphocyte chemotaxis, in Colon, Intestinal Mucosa (PMID 32272095)
- Erianin inhibits the reaction [Dextran Sulfate results in increased positive regulation of lymphocyte chemotaxis], in Colon, Intestinal Mucosa (PMID 32272095)
- Sulfasalazine inhibits the reaction [Dextran Sulfate results in increased positive regulation of lymphocyte chemotaxis], in Colon, Intestinal Mucosa (PMID 32272095)
- Dextran Sulfate results in increased positive regulation of macrophage chemotaxis, in Colon, Intestinal Mucosa (PMID 25837923)
- PNU-282987 inhibits the reaction [Dextran Sulfate results in increased positive regulation of macrophage chemotaxis], in Colon, Intestinal Mucosa (PMID 25837923)
- [Azoxymethane co-treated with Dextran Sulfate] results in increased positive regulation of macrophage migration, in Colon (PMID 39547268)
- Mesalamine inhibits the reaction [[Azoxymethane co-treated with Dextran Sulfate] results in increased positive regulation of macrophage migration], in Colon (PMID 39547268)
- neohesperidin inhibits the reaction [[Azoxymethane co-treated with Dextran Sulfate] results in increased positive regulation of macrophage migration], in Colon (PMID 39547268)
- Dextran Sulfate results in increased positive regulation of monocyte extravasation, in Colon, Intestinal Mucosa (PMID 32272095)
- Dextran Sulfate results in increased positive regulation of monocyte extravasation, in Kidney (PMID 32272095)
- Erianin inhibits the reaction [Dextran Sulfate results in increased positive regulation of monocyte extravasation], in Colon, Intestinal Mucosa (PMID 32272095)
- Erianin inhibits the reaction [Dextran Sulfate results in increased positive regulation of monocyte extravasation], in Kidney (PMID 32272095)
- Sulfasalazine inhibits the reaction [Dextran Sulfate results in increased positive regulation of monocyte extravasation], in Colon, Intestinal Mucosa (PMID 32272095)
- Sulfasalazine inhibits the reaction [Dextran Sulfate results in increased positive regulation of monocyte extravasation], in Kidney (PMID 32272095)
- Dextran Sulfate results in increased positive regulation of necrotic cell death, in Colon, Mucous Membrane (PMID 39855309)
- formononetin inhibits the reaction [Dextran Sulfate results in increased positive regulation of necrotic cell death], in Colon, Mucous Membrane (PMID 39855309)
- Dextran Sulfate results in increased positive regulation of neutrophil extravasation, in Colon, Intestinal Mucosa (PMID 32272095)
- Dextran Sulfate results in increased positive regulation of neutrophil extravasation, in Kidney (PMID 32272095)
- Erianin inhibits the reaction [Dextran Sulfate results in increased positive regulation of neutrophil extravasation], in Colon, Intestinal Mucosa (PMID 32272095)
- Erianin inhibits the reaction [Dextran Sulfate results in increased positive regulation of neutrophil extravasation], in Kidney (PMID 32272095)
- Sulfasalazine inhibits the reaction [Dextran Sulfate results in increased positive regulation of neutrophil extravasation], in Colon, Intestinal Mucosa (PMID 32272095)
- Sulfasalazine inhibits the reaction [Dextran Sulfate results in increased positive regulation of neutrophil extravasation], in Kidney (PMID 32272095)
- Curcumin analog inhibits the reaction [Dextran Sulfate results in increased positive regulation of nitric oxide biosynthetic process], in Colon (PMID 36156276)
- Dextran Sulfate results in increased positive regulation of nitric oxide biosynthetic process, in Colon (PMID 36156276)
- Dextran Sulfate results in increased positive regulation of organ growth, in Spleen (PMID 32272095)
- Dextran Sulfate results in increased positive regulation of organ growth, in Liver (PMID 32272095)
- Erianin inhibits the reaction [Dextran Sulfate results in increased positive regulation of organ growth], in Spleen (PMID 32272095)
- Erianin inhibits the reaction [Dextran Sulfate results in increased positive regulation of organ growth], in Liver (PMID 32272095)
- Sulfasalazine inhibits the reaction [Dextran Sulfate results in increased positive regulation of organ growth], in Spleen (PMID 32272095)
- Dextran Sulfate results in increased positive regulation of protein import into nucleus, in Colon (PMID 26190278)
- [Dextran Sulfate results in increased positive regulation of protein import into nucleus] which affects the localization of RELA protein, in Colon (PMID 26190278)
- geraniol inhibits the reaction [Dextran Sulfate results in increased positive regulation of protein import into nucleus], in Colon (PMID 26190278)
- geraniol inhibits the reaction [[Dextran Sulfate results in increased positive regulation of protein import into nucleus] which affects the localization of RELA protein], in Colon (PMID 26190278)
- Dextran Sulfate results in increased positive regulation of protein localization to nucleus, in Colon (PMID 32272095)
- [Dextran Sulfate results in increased positive regulation of protein localization to nucleus] which affects the localization of RELA protein, in Colon (PMID 32272095)
- Erianin inhibits the reaction [Dextran Sulfate results in increased positive regulation of protein localization to nucleus], in Colon (PMID 32272095)
- Erianin inhibits the reaction [[Dextran Sulfate results in increased positive regulation of protein localization to nucleus] which affects the localization of RELA protein], in Colon (PMID 32272095)
- Sulfasalazine inhibits the reaction [Dextran Sulfate results in increased positive regulation of protein localization to nucleus], in Colon (PMID 32272095)
- Sulfasalazine inhibits the reaction [[Dextran Sulfate results in increased positive regulation of protein localization to nucleus] which affects the localization of RELA protein], in Colon (PMID 32272095)
- Dextran Sulfate results in increased positive regulation of protein serine/threonine kinase activity, in Colon, Intestinal Mucosa (PMID 31926917)
- Dextran Sulfate results in increased positive regulation of protein serine/threonine kinase activity, in Colon (PMID 32272095)
- Erianin inhibits the reaction [Dextran Sulfate results in increased positive regulation of protein serine/threonine kinase activity], in Colon (PMID 32272095)
- Nicotine promotes the reaction [Dextran Sulfate results in increased positive regulation of protein serine/threonine kinase activity], in Colon, Intestinal Mucosa (PMID 31926917)
- Sulfasalazine inhibits the reaction [Dextran Sulfate results in increased positive regulation of protein serine/threonine kinase activity], in Colon (PMID 32272095)
- Dextran Sulfate results in increased positive regulation of reactive oxygen species biosynthetic process, in Colon (PMID 32272095)
- Dextran Sulfate results in increased positive regulation of reactive oxygen species biosynthetic process, in Serum (PMID 32272095)
- Erianin inhibits the reaction [Dextran Sulfate results in increased positive regulation of reactive oxygen species biosynthetic process], in Colon (PMID 32272095)
- Erianin inhibits the reaction [Dextran Sulfate results in increased positive regulation of reactive oxygen species biosynthetic process], in Serum (PMID 32272095)
- Sulfasalazine inhibits the reaction [Dextran Sulfate results in increased positive regulation of reactive oxygen species biosynthetic process], in Colon (PMID 32272095)
- Sulfasalazine inhibits the reaction [Dextran Sulfate results in increased positive regulation of reactive oxygen species biosynthetic process], in Serum (PMID 32272095)
- Dextran Sulfate results in decreased positive regulation of regulatory T cell differentiation, in Spleen (PMID 26074695)
- Resveratrol inhibits the reaction [Dextran Sulfate results in decreased positive regulation of regulatory T cell differentiation], in Spleen (PMID 26074695)
- 5,7-dimethoxycoumarin inhibits the reaction [Dextran Sulfate results in increased positive regulation of T cell activation], in Intestines, T-Lymphocytes (PMID 35889507)
- Dextran Sulfate results in increased positive regulation of T cell activation, in Intestines, T-Lymphocytes (PMID 35889507)
- Dextran Sulfate results in increased positive regulation of T-helper 17 cell lineage commitment, in Spleen (PMID 26074695)
- Resveratrol inhibits the reaction [Dextran Sulfate results in increased positive regulation of T-helper 17 cell lineage commitment], in Spleen (PMID 26074695)
- ADAM17 protein affects the reaction [Dextran Sulfate affects positive regulation of tumor necrosis factor production], in Colon (PMID 24548422)
- Dextran Sulfate affects positive regulation of tumor necrosis factor production, in Colon (PMID 24548422)
- Resveratrol inhibits the reaction [Dextran Sulfate affects positive regulation of tumor necrosis factor production], in Colon (PMID 24548422)
- ADAM17 protein affects the reaction [Dextran Sulfate affects positive regulation of type II interferon production], in Colon (PMID 24548422)
- Dextran Sulfate affects positive regulation of type II interferon production, in Colon (PMID 24548422)
- Resveratrol inhibits the reaction [Dextran Sulfate affects positive regulation of type II interferon production], in Colon (PMID 24548422)
- [Ampicillin co-treated with Vancomycin co-treated with Neomycin co-treated with Metronidazole] inhibits the reaction [[Dextran Sulfate results in increased prostaglandin biosynthetic process] which results in increased abundance of Dinoprostone], in Colon (PMID 31442584)
- Dextran Sulfate results in increased prostaglandin biosynthetic process, in Colon (PMID 31442584)
- [Dextran Sulfate results in increased prostaglandin biosynthetic process] which results in increased abundance of Dinoprostone, in Colon (PMID 31442584)
- Polymyxin B inhibits the reaction [[Dextran Sulfate results in increased prostaglandin biosynthetic process] which results in increased abundance of Dinoprostone], in Colon (PMID 31442584)
- TLR4 protein affects the reaction [[Dextran Sulfate results in increased prostaglandin biosynthetic process] which results in increased abundance of Dinoprostone], in Colon (PMID 31442584)
- CNR2 protein affects the reaction [[Dextran Sulfate co-treated with Lipopolysaccharides] results in increased protein lipidation], in Peritoneum, Macrophages (PMID 27611972)
- [Dextran Sulfate co-treated with HU 308] affects protein lipidation, in Colon (PMID 27611972)
- [Dextran Sulfate co-treated with Lipopolysaccharides] results in increased protein lipidation, in Peritoneum, Macrophages (PMID 27611972)
- [Dietary Fats co-treated with Dextran Sulfate] results in decreased protein lipidation, in Ileum (PMID 35439472)
- HU 308 promotes the reaction [[Dextran Sulfate co-treated with Lipopolysaccharides] results in increased protein lipidation], in Peritoneum, Macrophages (PMID 27611972)
- obeticholic acid inhibits the reaction [[Dietary Fats co-treated with Dextran Sulfate] results in decreased protein lipidation], in Ileum (PMID 35439472)
- Dextran Sulfate results in increased protein lipidation involved in autophagosome assembly, in Colon, Intestinal Mucosa (PMID 31926917)
- Nicotine promotes the reaction [Dextran Sulfate results in increased protein lipidation involved in autophagosome assembly], in Colon, Intestinal Mucosa (PMID 31926917)
- Dextran Sulfate results in increased protein O-linked glycosylation, in Colon, Rectum (PMID 38437956)
- Resveratrol inhibits the reaction [Dextran Sulfate results in increased protein O-linked glycosylation], in Colon, Rectum (PMID 38437956)
- thiamet G promotes the reaction [Dextran Sulfate results in increased protein O-linked glycosylation], in Colon, Rectum (PMID 38437956)
- Dextran Sulfate affects pyridine metabolic process, in Testis (PMID 35093514)
- [Dextran Sulfate affects pyridine metabolic process] which results in decreased abundance of Pyridoxic Acid, in Testis (PMID 35093514)
- Dextran Sulfate results in increased reactive oxygen species biosynthetic process, in Colon (PMID 30489199)
- Fatty Acids, Omega-3 inhibits the reaction [Dextran Sulfate results in increased reactive oxygen species biosynthetic process], in Colon (PMID 30489199)
- Dextran Sulfate results in increased reactive oxygen species metabolic process, in Colon (PMID 32711312)
- [Dextran Sulfate results in increased reactive oxygen species metabolic process] which results in increased abundance of Reactive Oxygen Species, in Colon (PMID 32711312)
- Dextran Sulfate affects regulation of bile acid metabolic process, in Bile (PMID 27580383)
- Dextran Sulfate affects regulation of bile acid metabolic process, in Feces (PMID 27580383)
- [Dextran Sulfate affects regulation of bile acid metabolic process] which results in decreased abundance of Chenodeoxycholic Acid, in Feces (PMID 27580383)
- [Dextran Sulfate affects regulation of bile acid metabolic process] which results in decreased abundance of Cholic Acid, in Feces (PMID 27580383)
- [Dextran Sulfate affects regulation of bile acid metabolic process] which results in decreased abundance of Deoxycholic Acid, in Feces (PMID 27580383)
- [Dextran Sulfate affects regulation of bile acid metabolic process] which results in decreased abundance of muricholic acid, in Bile (PMID 27580383)
- [Dextran Sulfate affects regulation of bile acid metabolic process] which results in decreased abundance of Taurodeoxycholic Acid, in Bile (PMID 27580383)
- [Dextran Sulfate affects regulation of bile acid metabolic process] which results in decreased abundance of ursodoxicoltaurine, in Bile (PMID 27580383)
- Dextran Sulfate affects regulation of intestinal absorption, in Colon (PMID 38844255)
- [Dextran Sulfate affects regulation of intestinal absorption] which results in decreased abundance of Mesalamine, in Colon (PMID 38844255)
- [Dextran Sulfate affects regulation of superoxide dismutase activity] which results in decreased superoxide dismutase activity, in Colon (PMID 31737179)
- Qingdai compound inhibits the reaction [[Dextran Sulfate affects regulation of superoxide dismutase activity] which results in decreased superoxide dismutase activity], in Colon (PMID 31737179)
- [2-(1'H-indole-3'-carbonyl)thiazole-4-carboxylic acid methyl ester co-treated with Dextran Sulfate] results in increased regulatory T cell differentiation, in Intestines, Lymph Nodes (PMID 29672155)
- [2-(1'H-indole-3'-carbonyl)thiazole-4-carboxylic acid methyl ester co-treated with Dextran Sulfate] results in increased regulatory T cell differentiation, in Colon, Mucous Membrane (PMID 29672155)
- [2-(1'H-indole-3'-carbonyl)thiazole-4-carboxylic acid methyl ester co-treated with Dextran Sulfate] results in increased regulatory T cell differentiation, in Spleen (PMID 29672155)
- Dextran Sulfate results in decreased response to environmental enrichment (PMID 37263316)
- huanglian-jie-du decoction inhibits the reaction [Dextran Sulfate results in decreased response to environmental enrichment] (PMID 37263316)
- Dextran Sulfate results in increased response to oxidative stress, in Colon (PMID 30489199)
- Fatty Acids, Omega-3 inhibits the reaction [Dextran Sulfate results in increased response to oxidative stress], in Colon (PMID 30489199)
- [Zearalenone results in decreased response to toxic substance] which results in decreased susceptibility to Dextran Sulfate, in Colon (PMID 30270565)
- Dextran Sulfate affects riboflavin metabolic process, in Testis (PMID 35093514)
- [Dextran Sulfate affects riboflavin metabolic process] which results in decreased abundance of Riboflavin, in Testis (PMID 35093514)
- Dextran Sulfate affects salicylic acid metabolic process, in Testis (PMID 35093514)
- [Dextran Sulfate affects salicylic acid metabolic process] which results in decreased abundance of sulfosalicylic acid, in Testis (PMID 35093514)
- Allura Red AC Dye promotes the reaction [[Dextran Sulfate affects serotonin metabolic process] which results in increased abundance of Serotonin], in Colon (PMID 36539404)
- Dextran Sulfate affects serotonin metabolic process, in Colon (PMID 36539404)
- [Dextran Sulfate affects serotonin metabolic process] which results in increased abundance of Serotonin, in Colon (PMID 36539404)
- SLC6A4 protein affects the reaction [Allura Red AC Dye promotes the reaction [[Dextran Sulfate affects serotonin metabolic process] which results in increased abundance of Serotonin]], in Colon (PMID 36539404)
- Dextran Sulfate results in decreased short-chain fatty acid metabolic process, in Cecum (PMID 37385329)
- [Dextran Sulfate results in decreased short-chain fatty acid metabolic process] which results in decreased abundance of Acetic Acid, in Cecum (PMID 37385329)
- [Dextran Sulfate results in decreased short-chain fatty acid metabolic process] which results in decreased abundance of Butyric Acid, in Cecum (PMID 37385329)
- [Dextran Sulfate results in decreased short-chain fatty acid metabolic process] which results in decreased abundance of propionic acid, in Cecum (PMID 37385329)
- triclocarban affects the reaction [[Dextran Sulfate results in decreased short-chain fatty acid metabolic process] which results in decreased abundance of Acetic Acid], in Cecum (PMID 37385329)
- triclocarban affects the reaction [[Dextran Sulfate results in decreased short-chain fatty acid metabolic process] which results in decreased abundance of Butyric Acid], in Cecum (PMID 37385329)
- triclocarban affects the reaction [[Dextran Sulfate results in decreased short-chain fatty acid metabolic process] which results in decreased abundance of propionic acid], in Cecum (PMID 37385329)
- Dextran Sulfate results in increased signal release, in Colon, Intestinal Mucosa (PMID 30102254)
- [Dextran Sulfate results in increased signal release] which results in increased secretion of 8-hydroxy-11,12-epoxyeicosa-5,9,14-trienoic acid, in Colon, Intestinal Mucosa (PMID 30102254)
- Dextran Sulfate results in decreased spermatogenesis, in Epididymis (PMID 28421826)
- gingerol inhibits the reaction [Dextran Sulfate results in decreased spermatogenesis], in Epididymis (PMID 28421826)
- Sulfasalazine inhibits the reaction [Dextran Sulfate results in decreased spermatogenesis], in Epididymis (PMID 28421826)
- Dextran Sulfate results in decreased sperm motility, in Epididymis (PMID 28421826)
- gingerol inhibits the reaction [Dextran Sulfate results in decreased sperm motility], in Epididymis (PMID 28421826)
- Sulfasalazine inhibits the reaction [Dextran Sulfate results in decreased sperm motility], in Epididymis (PMID 28421826)
- Dextran Sulfate affects steroid metabolic process, in Testis (PMID 35093514)
- [Dextran Sulfate affects steroid metabolic process] which results in decreased abundance of 4,17 beta-dihydroxy-4-androstene-3-one, in Testis (PMID 35093514)
- [Dextran Sulfate affects steroid metabolic process] which results in decreased abundance of Androstenedione, in Testis (PMID 35093514)
- [Dextran Sulfate affects steroid metabolic process] which results in decreased abundance of hecogenin, in Testis (PMID 35093514)
- [Dextran Sulfate affects steroid metabolic process] which results in decreased abundance of Testosterone, in Testis (PMID 35093514)
- asperuloside inhibits the reaction [Dextran Sulfate results in decreased superoxide dismutase activity], in Colon (PMID 33974900)
- biochanin A inhibits the reaction [Dextran Sulfate results in decreased superoxide dismutase activity], in Colon (PMID 38764152)
- celastrol inhibits the reaction [Dextran Sulfate results in decreased superoxide dismutase activity], in Colon (PMID 24384223)
- Cholecalciferol inhibits the reaction [Dextran Sulfate results in decreased superoxide dismutase activity], in Colon (PMID 33974900)
- daphnetin inhibits the reaction [Dextran Sulfate results in increased superoxide dismutase activity], in Colon (PMID 37209277)
- Dextran Sulfate results in decreased superoxide dismutase activity, in Colon (PMID 24384223, 27125760, 33974900)
- Dextran Sulfate results in decreased superoxide dismutase activity, in Testis (PMID 28421826)
- Dextran Sulfate results in increased superoxide dismutase activity, in Colon (PMID 37209277)
- gingerol inhibits the reaction [Dextran Sulfate results in decreased superoxide dismutase activity], in Testis (PMID 28421826)
- mangiferin inhibits the reaction [Dextran Sulfate results in decreased superoxide dismutase activity], in Colon (PMID 27125760)
- nuciferine inhibits the reaction [Dextran Sulfate results in decreased superoxide dismutase activity], in Colon (PMID 36577154)
- Sulfasalazine affects the reaction [Dextran Sulfate results in decreased superoxide dismutase activity], in Testis (PMID 28421826)
- Sulfasalazine inhibits the reaction [Dextran Sulfate results in decreased superoxide dismutase activity], in Colon (PMID 38764152)
- Dextran Sulfate affects taurine metabolic process, in Urine (PMID 37385329)
- Dextran Sulfate affects taurine metabolic process, in Colon (PMID 37385329)
- [Dextran Sulfate affects taurine metabolic process] which results in decreased abundance of Taurine, in Urine (PMID 37385329)
- [Dextran Sulfate affects taurine metabolic process] which results in decreased abundance of Taurine, in Colon (PMID 37385329)
- [Chlorpyrifos co-treated with Dextran Sulfate] affects T cell homeostasis, in Blood (PMID 31807802)
- [Chlorpyrifos co-treated with Dextran Sulfate] affects T cell homeostasis, in Spleen (PMID 31807802)
- Dextran Sulfate affects T cell proliferation, in Intestines, Peyer's Patches (PMID 27995407)
- HU 211 inhibits the reaction [Dextran Sulfate results in increased T cell proliferation], in Intestines, Peyer's Patches (PMID 27995407)
- TLR4 protein affects the reaction [Dextran Sulfate results in increased T cell proliferation], in Intestines, Peyer's Patches (PMID 27995407)
- Dextran Sulfate affects testosterone biosynthetic process, in Plasma (PMID 28421826)
- [Dextran Sulfate affects testosterone biosynthetic process] which results in decreased abundance of Testosterone, in Plasma (PMID 28421826)
- gingerol inhibits the reaction [[Dextran Sulfate affects testosterone biosynthetic process] which results in decreased abundance of Testosterone], in Plasma (PMID 28421826)
- Sulfasalazine inhibits the reaction [[Dextran Sulfate affects testosterone biosynthetic process] which results in decreased abundance of Testosterone], in Plasma (PMID 28421826)
- Dextran Sulfate results in increased T-helper 17 cell differentiation, in Spleen, Th17 Cells (PMID 33486267)
- xianglian pill inhibits the reaction [Dextran Sulfate results in increased T-helper 17 cell differentiation], in Spleen, Th17 Cells (PMID 33486267)
- Dextran Sulfate results in increased T-helper 17 type immune response, in Mesentery, Lymph Nodes, Th17 Cells (PMID 31737179)
- Qingdai compound inhibits the reaction [Dextran Sulfate results in increased T-helper 17 type immune response], in Mesentery, Lymph Nodes, Th17 Cells (PMID 31737179)
- Dextran Sulfate results in increased T-helper 1 type immune response, in Mesentery, Lymph Nodes, Th1 Cells (PMID 31737179)
- Qingdai compound inhibits the reaction [Dextran Sulfate results in increased T-helper 1 type immune response], in Mesentery, Lymph Nodes, Th1 Cells (PMID 31737179)
- Dextran Sulfate results in decreased threonine biosynthetic process, in Colon (PMID 30233416)
- Dextran Sulfate results in increased vasculature development, in Colon (PMID 29217385)
- Dextran Sulfate affects vitamin B6 metabolic process, in Testis (PMID 35093514)
- [Dextran Sulfate affects vitamin B6 metabolic process] which results in decreased abundance of Pyridoxamine, in Testis (PMID 35093514)
- Dextran Sulfate affects xanthine metabolic process, in Testis (PMID 35093514)
- [Dextran Sulfate affects xanthine metabolic process] which results in decreased abundance of cipamfylline, in Testis (PMID 35093514)
